Subunit: TBP
Organism: Homo sapiens

Complexes listed under this subunit:
- TBP, DR1, DRAP1 [PDB; PDB:1jfi]
- TFIIIB: BDP1, TBP, BRF1, BRF2 [SIGNOR]
- TBP, GTF2A1 x2, GTF2A2 [PDB; PDB:1nvp]
- TBP, BRF2 [PDB; PDB:4roe, PDB:4roc, PDB:4rod]
- hB-TFIID: BTAF1, TBP [Compleat; PMID 9342322, 1387711]
- PU.1-TBP complex: SPI1, TBP [CORUM, Compleat; PMID 14647463]
- HT_DM_Cluster495: TBP, TBPL2, BRF1 [Compleat; PMID 22036573]
- TFIID subcomplex, testis-specific: TBP, TAF7L [Compleat; PMID 12665565]
- TBP, TAF1, TAF6 x2, GTF2A1 x2, GTF2A2, TAF7, TAF2, TAF8 [PDB; PDB:5fur]
- TBP-TAF complex: TBP, TAF1C, TAF1A, TAF1B [CORUM, Compleat; PMID 7801123, 8414971]
- Mot1p complex: BTAF1, TBP, TBPL1, ZRANB3, TBPL2, SMARCAL1 [Compleat; PMID 12805227]
- SNAPC5, TBP, GTF2A1, GTF2A2, GTF2B, SNAPC1, SNAPC4, SNAPC3 [PDB; PDB:7zwc, PDB:7zxe]
- transcription factor TFIIIB complex: BDP1, TBP, TBPL1, TBPL2, BRF1 [Compleat; PMID 1458536]
- transcription factor TFIIA complex: TBP, GTF2A1, GTF2A2, TBPL1, GTF2A1L, STON1 [Compleat; PMID 7724559]
- General transcription factor TFIII3B complex, BRF1 variant: BDP1, TBP, BRF1 [ComplexPortal; PMID 14755292, 11121026, 12381659]
- General transcription factor TFIIB-TBP complex: TBP x5, GTF2B x5 [ComplexPortal, PDB; PMID 14755292, 10619841; PDB:1C9B, PDB:1c9b]
- SL1 complex: TBP, TAF1C, TAF1A, TAF1B, TAF1D [ComplexPortal, SIGNOR, hu.MAP3; PMID 15970593, 31939151, 30693017, 14755292, 17318177]
- Transcription initiation factor complex (TAF1, TAF5, TAF11, TAF12, TBP): TBP, TAF1, TAF5, TAF11, TAF12 [CORUM, Compleat; PMID 9045704]
- 5S-DNA-TFIIIA-TFIIIC2-TFIIIB subcomplex: BDP1, TBP, GTF3C1, GTF3C2, GTF3A, BRF1, GTF3C4, GTF3C5, GTF3C3 [CORUM, Compleat; PMID 12711686]
- General transcription factor TFIII3B complex, BRF2 variant: BDP1 x2, TBP x2, BRF2 x2 [ComplexPortal, PDB; PMID 28743884, 14755292, 12381659, 26638071; PDB:5N9G, PDB:5n9g, PDB:4ROC, PDB:4ROD, PDB:4ROE]
- BDP1, POLR3A, POLR1C, POLR3G, CRCP, POLR3D, POLR1D, POLR2E, TBP, POLR2H, POLR2K, POLR2F, POLR2L, SNAPC1, SNAPC4, SNAPC3, POLR3C, POLR3F, BRF2, POLR3E, POLR3B, POLR3K, POLR3H [PDB; PDB:9fso, PDB:9k3v, PDB:9fsr, PDB:8iuh, PDB:9k3u, PDB:8ity, PDB:9k3b, PDB:9fss]